Relations of Homo sapiens SLC27A4 in Comparative Toxicogenomics Database, through Pathway Commons
This database curates links between chemicals and genes. Its gene-to-gene pairs are inferred by rule, often only because both genes are linked to the same chemical, so the cited papers may not show a direct effect.

SLC27A4 has its expression controlled by NOG [PMID 27188386]; PIK3CA [PMID 20453058]; PPARA [PMID 24752549].
SLC27A4 is affected by (-)-epigallocatechin 3-gallate [PMID 22079256]; 17beta-estradiol [PMID 22574217, 31614463]; 2,2',4,4'-Tetrabromodiphenyl ether [PMID 19095052]; 2,3,7,8-tetrachlorodibenzodioxine [PMID 22539624, 23152189, 33387578]; 3,3',4,4',5-pentachlorobiphenyl [PMID 21703328]; 8-Br-cAMP [PMID 22079614]; Lactic Acid [PMID 30851411]; N(alpha)-methyl-L-tryptophan [PMID 31054353]; N-Nitrosopyrrolidine [PMID 32234424]; N-methyl-4-phenylpyridinium [PMID 24767308]; Niacin [PMID 24767308]; Nicotinic acid [PMID 24767308]; PCB138 [PMID 21703328]; all-trans-retinoic acid [PMID 33167477]; bisphenol A [PMID 21786754, 30903817, 32981897]; cisplatin [PMID 27594783]; cobalt dichloride [PMID 19320972]; dicrotophos [PMID 28302478]; dioxygen [PMID 26516004]; dorsomorphin [PMID 27188386]; fenofibrate [PMID 24752549]; hydroquinone O-beta-D-glucopyranoside [PMID 17103032]; ivermectin [PMID 32959892]; linalool [PMID 24752549]; nickel atom [PMID 25583101].
SLC27A4 is affected by ozone [PMID 35430440]; paracetamol [PMID 21420995, 29067470, 33387578]; perfluorooctane-1-sulfonic acid [PMID 32790152]; polychlorobiphenyl [PMID 21334430]; potassium chromate [PMID 22079256]; sodium arsenite [PMID 34032870]; valproic acid [PMID 23179753, 24383497, 24489787, 25979313, 26272509, 27188386 and 1 more].